Pathway figure: TRAF-STOP Treatment Reduces Atherosclerosis and Preserves ImmunityBinding of CD40L to CD40 results in the recruitment of tumor necrosis factor receptor-associated factors (TRAFs), and propagation of signaling
Paper: Targeting CD40-Induced TRAF6 Signaling in Macrophages Reduces Atherosclerosis. Tom T.P. Seijkens, et al. J Am Coll Cardiol. 2018 Feb 6;71(5):527-542. PMC5800892, F7
Text mining of the figure suggests these Homo sapiens genes: CD40, CD28, CD80, CD86, TRAF6, IH, ELL
Text mining of the figure suggests these Mus musculus genes: Cd40, Cd28, Cd80, Cd86, Traf6, am, Ell, El1

Caption: TRAF-STOP Treatment Reduces Atherosclerosis and Preserves ImmunityBinding of CD40L to CD40 results in the recruitment of tumor necrosis factor receptor-associated factors (TRAFs), and propagation of signaling. The C-terminal part of CD40 contains a TRAF2/3/5 binding domain and a TRAF6 binding domain that both induce nuclear factor kappa-light-chain-enhancer of activated B cells (NF-κB) transcription. CD40-TRAF6 interactions are the predominant signal transduction route in macrophages, and are important in atherosclerosis, whereas CD40-TRAF2/3/5 interactions are important in CD40 driven immunity in other cell types, including dendritic cells (DCs) and B cells. Small molecule inhibitors of the CD40-TRAF6 interactions (TRAF-STOPs) inhibit CD40-induced activation of the canonical NF-κB pathway and subsequent cytokine and chemokine production. TRAF-STOPs are particularly effective in monocytes/macrophages and hamper monocyte recruitment, macrophage activation, and foam cell formation. Consequently, both de novo and established atherosclerosis are reduced upon TRAF-STOP treatment. By keeping CD40-TRAF2/3/5 interactions intact, CD40-mediated immunity is preserved, and immune suppressive side effects are prevented. MHC = major histocompatibility complex; TCR = T cell receptor.
